SIX homeobox (sine oculis homeobox homologs)
Signalling relations curated in SPIKE. Organism: Homo sapiens.
Play pivotal developmental roles in, cell populations that give rise to the head,
retina, ear, nose, brain, kidney, muscle and gonads.

Family with members: SIX5, SIX4, SIX3, SIX1, SIX2, SIX6